Class: enzyme

Ligands:
- compound 7b [PMID: 17583500] (inhibitor, inhibition; pIC50 8.1; human; PMID 17583500)

Target: membrane bound transcription factor peptidase, site 1
Family: S8: Subtilisin
Genes: human MBTPS1; mouse Mbtps1; rat Mbtps1